Target: CASP5
Organism: Homo sapiens
Identifier: P51878
Protein name: Caspase-5

Regulation collected from pathway and interaction resources:
1. CARD17P (Putative caspase recruitment domain-containing protein 17P) inhibits CASP5 [Macrophage; PMID 11051551, 11432859, 11536016, 15383541]
2. CARD18 (Caspase recruitment domain-containing protein 18) inhibits CASP5 [Macrophage; PMID 11051551, 11432859, 11536016, 15383541]
3. CASP1 (Caspase-1) inhibits CASP5 [Macrophage; PMID 11051551, 11432859, 11536016, 15383541]
4. COP1 (E3 ubiquitin-protein ligase COP1) inhibits CASP5 [Macrophage; PMID 11051551, 11432859, 11536016, 15383541]
5. NLRP1 (NACHT, LRR and PYD domains-containing protein 1) activates CASP5 [HPRD, Macrophage, SPIKE, Wang; PMID 12191486, 17418785]
6. CASP1+CASP5+NLRP1+PYCARD complex activates CASP5 [SPIKE; PMID 12191486]
7. Signalling regulators without a cited paper, each activates CASP5: PYCARD [Wang]

Intercellular roles and location: intracellular, receptor